Caption: Virions enter the cell via fusion with the host-cell membrane or endocytosis. The capsid docks at the nuclear pore and viral DNA enters the nucleus through the portal in the capsid (drawn in teal above). The HSV-1 genome is then expressed: (1) α genes are expressed upon entry; (2) α gene products drive β transcription; (3) after β protein expression, vDNA replication occurs; (4) γ1 gene expression is amplified, and γ2 gene expression is enabled by DNA replication; (5) capsid proteins, which are γ gene products, assemble; and then (6) replicated genomes are packaged into capsids through the portal. Packaged capsids leave the nucleus through nuclear egress and move through the secretory pathway, obtain an envelope spiked with viral glycoproteins, and nascent virions are released from the cell by exocytosis. Transcript and protein timing pictured above are approximated based on previous studies [,]. Note that the viral genome forms concatemers during replication as indicated above, and unit length genomes (flanked by green) are packaged into capsids. Also note that some models indicate that the viral genome circularizes after entry into the nucleus. Tegument proteins were omitted for simplicity. Figure created using www.biorender.com. hpi, hours post infection; HSV-1, herpes simplex virus type-1.
Paper: Fashionably late: Temporal regulation of HSV-1 late gene transcription. Joseph R. Heath, et al. PLoS Pathog. 2022 Jun;18(6):e1010536. PMC9202902, F1
Pathway figure: HSV-1 infectious cycle
